NALCN-AS1 (Homo sapiens): relations recorded in Comparative Toxicogenomics Database

NALCN-AS1 is affected by 4,4'-sulfonyldiphenol [PMID 31601247]; benzo[e]pyrene [PMID 30157460]; bisphenol A [PMID 31601247]; methapyrilene [PMID 30157460].